MNXR202349: reaction in the MetaNetX namespace

Reaction: reduced [NADPH--hemoprotein reductase] + 9-cis-retinoate + O2 = oxidized [NADPH--hemoprotein reductase] + 9-cis-4-hydroxyretinoate + H2O
Not balanced or not checked.
Compounds:
- reduced [NADPH--hemoprotein reductase] (MNXM1090405; rheaG:11964)
- 9-cis-retinoate (MNXM1364383; chebi:78630), C20H27O2, charge -1, SMILES CC1=C(/C=C/C(C)=C\C=C\C(C)=C\C(=O)[O-])C(C)(C)CCC1
- O2 (MNXM735438; chebi:15379), O2, charge 0, SMILES O=O
- oxidized [NADPH--hemoprotein reductase] (MNXM1090406; rheaG:11965)
- 9-cis-4-hydroxyretinoate (MNXM1107686; chebi:139253), C20H27O3, charge -1, SMILES CC1=C(/C=C/C(C)=C\C=C\C(C)=C\C(=O)[O-])C(C)(C)CCC1O
- H2O (WATER; mnx:WATER), H2O, charge 0, SMILES [H]O[H]

The same reaction in each source database:
- Rhea 75847: 9-cis-retinoate + reduced [NADPH--hemoprotein reductase] + O2 = 9-cis-4-hydroxyretinoate + oxidized [NADPH--hemoprotein reductase] + H2O + H(+)
